EIF1 (eukaryotic translation initiation factor 1)
Signalling relations curated in SPIKE. Organism: Homo sapiens.

Interacts with: OLFM2 (Y2H) [PMID 16169070, 17145710]; EPB41 (Y2H) [PMID 17145710, 17353931]